Pathway figure: The sugars most commonly consumed are the monosaccharides glucose and fructose and the disaccharides sucrose, maltose, and lactose
Paper: The Dose Makes the Poison: Sugar and Obesity in the United States – a Review. Samir Faruque, et al. Pol J Food Nutr Sci. ;69(3):219-233. PMC6959843, F4

Caption: The sugars most commonly consumed are the monosaccharides glucose and fructose and the disaccharides sucrose, maltose, and lactose. Glycogen and starch are polysaccharides composed of the glucose disaccharide, maltose. The difference between glycogen and starch is that glycogen is more highly branched. A) Following ingestion of these sugars, they move down the esophagus into the stomach where there is minimal digestion. In the small intestine is where the majority of digestion is completed. Enzymes maltase, sucrose, and lactase all convert their respective disaccharides to their monosaccharide precursors. These sugars are then transported via channels to epithelial cells of the small intestine and ultimately to blood vessels. B) Fructose and glucose leave blood vessels and enter hepatic or non-hepatic tissue dependent on the affinities of those cells for the monosaccharides. Fructose almost exclusively moves into hepatic tissue due to fructokinase’s high affinity (low Km) for the sugar. In hepatic tissue fructokinase is converted to glyceraldehyde and subsequently glyceraldehyde-3-phosphate both of which are involved in the process of glycolysis. C) The key steps in triglyceride synthesis shown in the pathway are the production of Acetyl CoA in the mitochondria which ultimately leads to the creation of fatty acids through a process of reduction, addition of the production of glycerol which serves as the backbone of triacylglycerides, and the production of TAGs via condensation reactions between glycerol and fatty acids.
